BW B70C
organism not stated, Comparative Toxicogenomics Database, MeSH C080871

BW B70C results in decreased activity of protein:
- ALOX5 (PMID 23238474)
